CRBN
Organism: Homo sapiens
Modification: polyubiquitination
Protein name: Protein cereblon

Substrates and sites (the sources may list a subunit or partner of the modifying enzyme):
OPTN: Lys501 [SIGNOR; PMID 32014991]